# LMBR1 domain-containing protein 1
KEGG ortholog K14617
Symbol: LMBRD1

Pathways
  Vitamin digestion and absorption (map04977)
  Cobalamin transport and metabolism (map04980)

Diseases
  Methylmalonic aciduria and homocystinuria (H02221)

Functional classification
  KEGG Orthology (KO) > Brite Hierarchies > Protein families: genetic information processing > Membrane trafficking
  Membrane trafficking > Endosome - Lysosome transport > Others > Lysosomal membrane proteins

Genes in model organisms
  Homo sapiens (human): LMBRD1
  Mus musculus (house mouse): Lmbrd1
  Arabidopsis thaliana (thale cress): AT3G08930, AT5G01460
  Rattus norvegicus (rat): Lmbrd1
  Danio rerio (zebrafish): lmbrd1
  Oryza sativa japonica (Japanese rice): OsJ_19972

Cross-references
  GO: 0031419
  TC: 9.A.54.1

References
  Wang YH et al. Novel nuclear export signal-interacting protein, NESI, critical for the assembly of hepatitis delta virus. J Virol 79:8113-20 (2005) doi:10.1128/JVI.79.13.8113-8120.2005
  Green R. Ins and outs of cellular cobalamin transport. Blood 115:1476-7 (2010) doi:10.1182/blood-2009-12-254037
